Automatic matches of the figure's words to Homo sapiens gene names (unchecked): ATM, MIR34A, BMI1, HDAC1, CDC25A, E2F1, BCL2

Caption: Correlation of molecular mechanisms in CTCL and NSCLC and corresponding simulation results. (A) The model network (background in gray) contains the miR-16 downstream network in CTCL (yellow background) that composes the cell fate decision pathway in NSCLC (mixed blue and yellow background). (B) Model validation of the stable states of the model according to experimental perturbations for CTCLs.
Paper: Integrative data modeling from lung and lymphatic cancer predicts functional roles for miR-34a and miR-16 in cell fate regulation. Shantanu Gupta, et al. Sci Rep. 2020;10:2511. PMC7018995, F3
Pathway figure: Correlation of molecular mechanisms in CTCL and NSCLC and corresponding simulation results
